MNXR177313: L-sorbose 1-dehydrogenase

Reaction: alpha-L-sorbopyranose + Acceptor = a reduced two electron carrier + 1-dehydro-L-sorbose
Not balanced or not checked.
Compounds:
- alpha-L-sorbopyranose (MNXM1364097; chebi:10295), C6H12O6, charge 0, SMILES OC[C@@]1(O)OC[C@H](O)[C@@H](O)[C@@H]1O
- Acceptor (MNXM8975; keggC:C00028)
- a reduced two electron carrier (MNXM36; metacycM:Donor-H2), H4*, charge 0, SMILES [H][*]([H])([H])[H]
- 1-dehydro-L-sorbose (MNXM7489; chebi:48657), C6H10O6, charge 0, SMILES O=CC(=O)[C@@H](O)[C@H](O)[C@@H](O)CO
EC numbers: 1.1.99.32 (L-sorbose 1-dehydrogenase)

The same reaction in each source database:
- ModelSEED rxn25145 (L-sorbose 1-dehydrogenase; L-sorbose:acceptor 1-oxidoreductase; RXN-8782.c; SDH): L-Sorbose + Acceptor = L-Sorbosone + Donor-H2
- ModelSEED rxn25146 (L-sorbose 1-dehydrogenase; L-sorbose:acceptor 1-oxidoreductase; RXN-8782.p; SDH): L-Sorbose + Acceptor = L-Sorbosone + Donor-H2
